Automatic matches of the figure's words to Homo sapiens gene names (unchecked): ATF4, GLTP, ZBP1, STRAP, MLKL

Caption: Metabolites, metabolic pathways and related metabolic genes that take part in necrosis and necroptosis. Glucose starvation promotes necrosis through the transcription factor ATF4. In addition, it can act on p53, which regulates necroptosis by affecting the interaction between TRINGS and STRAP. Glucose deprivation also facilitates necroptosis by promoting the binding of mitochondrial DNA and ZBP1 to regulate MLKL, a key substance in the development of necroptosis. DHA supplementation with docetaxel (TXT) promotes necroptosis. As one of the key components of the necrosome that promotes the onset of necroptosis, MLKL function can be facilitated by GLTP. Very long chain saturated fatty acids participate in necroptosis by targeting MLKL. DMF promotes necroptosis by promoting the depletion of GSH, ROS generation and MAPK activation. The red boxes represent negative regulators and the green boxes represent positive regulators
Paper: Crosstalk between metabolism and cell death in tumorigenesis. Shichao Yang, et al. Mol Cancer. 2024;23(NA). PMC10993426, F2
Pathway figure: Metabolites, metabolic pathways and related metabolic genes that take part in necrosis and necroptosis
